HTA2 (SGD:S000000099)
GO-CAM causal activity model. Organism: Saccharomyces cerevisiae S288C.

Annotated activities:
- HTA2 has DNA binding [PMID 2275823]
- HTA2 acts in chromatin organization [PMID 2275823]
- HTA2 acts in DNA repair [PMID 15781691]
Other statements:
- HTA2 (part of nucleosome) [PMID 2275823]